Type: protein
Organism: Homo sapiens

Curated causal relations that act on it:
1. IRF3 (Interferon regulatory factor 3) increases the expression of [this protein] by transcriptional regulation.
  Evidence (PMID 16699525; Homo sapiens, HEK-293 cell): Similarly, exogenous expression of wild-type Pin1 suppressed TLR3-mediated, IRF3-dependent activation of the IFN-beta promoter and reduced IFN-beta secretion in culture supernatants
2. MAVS (Mitochondrial antiviral-signaling protein) increases the expression of [this protein] by transcriptional regulation (indirect).
  Evidence (PMID 22588174; Homo sapiens): ECSIT enhances IPS-1-mediated IFN-Beta promoter activation
3. Papain-like proteinase (Replicase polyprotein 1ab, Murine hepatitis virus strain A59) represses the expression of [this protein] (indirect).
  Evidence (PMID 17761676; Homo sapiens, HEK-293 cell): SARS-CoV PLpro domain inhibits activation of IFN-β promoter following engagement of TLR3 or RIG-I pathways independent of its protease activity
4. BRLF1 (Replication and transcription activator, Human herpesvirus 4 strain B95-8) represses the expression of [this protein] by transcriptional regulation.
  Evidence (PMID 20381110; Homo sapiens, HEK-293T cell): Epstein-Barr Virus BRLF1 Inhibits Transcription of IRF3 and IRF7 and Suppresses Induction of Interferon-β. These results suggest that EBV Rta is capable of regulating the activation of the IFN-β promoter.
5. NKRF (NF-kappa-B-repressing factor) represses the expression of [this protein] by transcriptional regulation.
  Evidence (PMID 10562553; Mus musculus, 3T3-Swiss albino cell): Constitutive silencing of IFN-beta promoter is mediated by NRF (NF-kappaB-repressing factor), a nuclear inhibitor of NF-kappaB
6. PIN1 (Peptidyl-prolyl cis-trans isomerase NIMA-interacting 1) represses the expression of [this protein] by transcriptional regulation.
  Evidence (PMID 16699525; Homo sapiens, HEK-293 cell): To investigate the temporal regulation of IRF3-dependent transcription by Pin1, we used a rapid-response luciferase reporter gene. Real-time reporter gene assays showed that suppression of endogenous Pin1 expression substantially prolonged both IRF3-dependent transcription and IFN-beta promoter activation after poly(I)dotpoly(C) stimulation (Fig. 4c,d). Consistent with the inhibitory effects of Pin1 on the IFN-beta promoter

Regulated entity: IFNB1
Identifier: P01574
Protein name: Interferon beta